# ADCYAP1R1-SCTR complex

Organism: Homo sapiens
Source: CORUM
Cell line: HEK293 cells
Purification: bioluminescence resonance energy transfer
Reference: PMID 33078390

Subunits (2):
- ADCYAP1R1 (ADCYAP receptor type I): Pituitary adenylate cyclase-activating polypeptide type I receptor
- SCTR (secretin receptor): Secretin receptor

Synonyms: PAC1R-SCTR complex
Functions: G protein-coupled receptor signaling pathway
